EC 2.3.1.136: polysialic-acid O-acetyltransferase (BRENDA)
Reaction: acetyl-CoA + an alpha-2,8-linked polymer of sialic acid = CoA + polysialic acid acetylated at O-7 or O-9
Class: Transferases > Acyltransferases > Transferring groups other than aminoacyl groups
Synonyms: lecithin:retinol acyltransferase, LRAT, NeuO, OatC, OatWY, polySia specific O-acetyltransferase, polysialic acid O-acetyltransferase, polysialic acid O-AcTase, polysialic acid specific O-acetyltransferase, polysialic acid-specific O-acetyltransferase, polysialic-acid O-acetyltransferase

Higa, H.H.; Varki, A. Acetyl-coenzyme A:polysialic acid O-acetyltransferase from K1-positive Escherichia coli. The enzyme responsible for the O-acetyl plus phenotype and for O-acetyl form variation (1988), J. Biol. Chem., 263, 8872-8878.
Organisms: Escherichia coli
Protein: K1 OAc+ substrains
Substrates and products: acetyl-CoA + colominic acid -> CoA + O-(acetyl)-colominic acid (substrate is a commercially available mixture of polysialic acid fragments, about 15 sialic acid residues per polymer, polysialic acids with more than 14 residues are acylated; product: product is polysialic acid 7- or 9-O-acetylated)
Metals and ions: no requirement of a divalent cation
Inhibitors (-): CoA
KM: 0.3 mM for acetyl-CoA
Localisation: eventually membrane-bound or membrane-associated protein
pH optimum: 7-7.5
Temperature optimum: 37 °C (assay at)
Thermal stability: 60 °C (stable for 1 h)
Stability: endogenous polysialic acid stabilizes by a close non-covalent association with the enzyme; Triton X-100, 0.05%, stabilizes
Storage: 4°C, at least 6 months
Purification: partial

Varki, A.; Higa, H. Studies of the O-acetylation and (in)stability of polysialic acid (1993), Polysialic Acid, 1993, 165-170.
Organisms: Escherichia coli
Protein: K1 OAc+ substrains
Natural substrates and products: acetyl-CoA + sialic acid polymer of length 12-14 -> CoA + O-acetyl sialic acid polymer
Stability: endogenous polysialic acid stabilizes by a close non-covalent association with the enzyme

Deszo, E.L.; Steenbergen, S.M.; Freedberg, D.I.; Vimr, E.R. Escherichia coli K1 polysialic acid O-acetyltransferase gene, neuO, and the mechanism of capsule form variation involving a mobile contingency locus (2005), Proc. Natl. Acad. Sci. USA, 102, 5564-5569.
Organisms: Escherichia coli, Escherichia coli RS174
Protein: neuO (Q58WP5) (serotype K1, gene neuO) [Escherichia coli, Escherichia coli RS174]
Natural substrates and products: acetyl-CoA + an alpha-2,8-linked polymer of sialic acid -> CoA + silaic acid acetylated at O-7 or O-9 [Escherichia coli, Escherichia coli RS174]
Substrates and products: the enzyme does not require constant association with its substrate for activity [Escherichia coli, Escherichia coli RS174]
Variants: deletion of gene neuO in strain EV291 eliminates enzyme activity, which can be complemented in trans, mutagenesis method, overview, nonfunctional enzyme encoded by inserted gene neuO-4 allele from unequal or mispairing recombination, GenBank AY779019, role of redistribution variant neuO alleles in pathogen evolution, function of localized hypermutability [Escherichia coli]
Subunits: enzyme consists of a catalytic and a non-catalytic domain encoded by a tandem heptanucleotide repeat region [Escherichia coli]
pH optimum: 7.5 (assay at) [Escherichia coli]
Temperature optimum: 37 °C (assay at) [Escherichia coli]
Cloning: gene neuO, allelic variants, DNA and amino acid sequence determination and analysis, the enzyme is genetically linked to the endo-neuraminidase tail protein gene of a chromosomal accretion element CUS-3, genetic structure, role of heptanucleotide repeat regions, overview [Escherichia coli]
Names used: NeuO [Escherichia coli]; polysialic acid O-acetyltransferase [Escherichia coli]; polysialic acid O-AcTase [Escherichia coli]

Steenbergen, S.M.; Lee, Y.C.; Vann, W.F.; Vionnet, J.; Wright, L.F.; Vimr, E.R. Separate pathways for O acetylation of polymeric and monomeric sialic acids and identification of sialyl O-acetyl esterase in Escherichia coli K1 (2006), J. Bacteriol., 188, 6195-6206.
Organisms: Escherichia coli, Escherichia coli K1
Natural substrates and products: polysialic-acid O-acetyltransferase is responsible for the majority of bacterial capsule modification that takes place in vivo. In addition, there exists a minor polysialic-acid O-acetyltransferase independent pathway involving O-acetylation of monomeric sialic acid [Escherichia coli, Escherichia coli K1]

Bergfeld, A.K.; Claus, H.; Vogel, U.; Muehlenhoff, M. Biochemical characterization of the polysialic acid-specific O-acetyltransferase NeuO of Escherichia coli K1 (2007), J. Biol. Chem., 282, 22217-22227.
Organisms: Escherichia coli
Substrates and products: acetyl-CoA + (-8-Neu5Ac-alpha2)2 -> CoA + ?; acetyl-CoA + (-8-Neu5Ac-alpha2)3 -> CoA + ?; acetyl-CoA + (-8-Neu5Ac-alpha2)4 -> CoA + ?; acetyl-CoA + (-8-Neu5Ac-alpha2)5 -> CoA + ?; acetyl-CoA + CMP-Neu5Ac -> CoA + ?; acetyl-CoA + colominic acid -> CoA + O-(acetyl)-colominic acid; acetyl-CoA + Neu5Ac -> CoA + O-(acetyl)-Neu5Ac; enzyme shows a high substrate specificity toward polysialic acid with more than 14 residues; propionyl-CoA + colominic acid -> CoA + O-(propionyl)-colominic acid
KM: 0.22 mM for acetyl-CoA (mutant NeuO + 12 hepta-nucleotide repeats); 0.22 mM for acetyl-CoA (mutant NeuO + 36 hepta-nucleotide repeats); 0.22 mM for propionyl-CoA (mutant NeuO + 36 hepta-nucleotide repeats); 0.27 mM for acetyl-CoA (mutant NeuO + 24 hepta-nucleotide repeats); 0.4 mM for acetyl-CoA (wild-type NeuO); 1 mM for colominic acid (mutant NeuO + 24 hepta-nucleotide repeats); 1.06 mM for colominic acid (mutant NeuO + 36 hepta-nucleotide repeats); 1.1 mM for colominic acid (mutant NeuO + 12 hepta-nucleotide repeats); 1.17 mM for colominic acid (wild-type NeuO)
kcat: 0.09 s-1 for propionyl-CoA (mutant NeuO + 36 hepta-nucleotide repeats); 0.51 s-1 for acetyl-CoA (wild-type NeuO); 0.56 s-1 for acetyl-CoA (mutant NeuO + 12 hepta-nucleotide repeats); 1.07 s-1 for acetyl-CoA (mutant NeuO + 24 hepta-nucleotide repeats); 1.16 s-1 for acetyl-CoA (mutant NeuO + 36 hepta-nucleotide repeats); 1.85 s-1 for colominic acid (mutant NeuO + 12 hepta-nucleotide repeats); 1.99 s-1 for colominic acid (wild-type NeuO); 2.57 s-1 for colominic acid (mutant NeuO + 24 hepta-nucleotide repeats); 3.84 s-1 for colominic acid (mutant NeuO + 36 hepta-nucleotide repeats)
Specific activity: enzymatic activity increases linearly with increasing numbers of repeats
Variants: H119A (complete loss of enzymatic activity without affecting the oligomerization state); NeuO + 12 hepta-nucleotide repeats (a set of NeuO alleles with N-terminal 0, 12, 24, and 36 hepta-nucleotide repeats are generated: protein yield: 3.7 mg/L, Km (mM): 0.22 (acetyl-CoA), 1.1 (colomnic acid), kcat (1/sec): 0.56 (acetyl-CoA), 1.85 (colomnic acid)); NeuO + 24 hepta-nucleotide repeats (a set of NeuO alleles with N-terminal 0, 12, 24, and 36 hepta-nucleotide repeats are generated: protein yield: 5.0 mg/L, Km (mM): 0.27 (acetyl-CoA), 1.0 (colomnic acid), kcat (1/sec): 1.07 (acetyl-CoA), 2.57 (colomnic acid)); NeuO + 36 hepta-nucleotide repeats (a set of NeuO alleles with N-terminal 0, 12, 24, and 36 hepta-nucleotide repeats are generated: protein yield: 5.0 mg/L, Km (mM): 0.22 (acetyl-CoA), 0.22 (propionyl-CoA) 1.6 (colomnic acid), kcat (1/sec): 1.16 (acetyl-CoA), 0.09 (propionyl-CoA), 3.84 (colomnic acid)); W143A (complete loss of enzymatic activity without affecting the oligomerization state)
Subunits: hexamer (gel filtration)
Molecular weight: 26800 Da (SDS-PAGE)
pH optimum: 7.5 (assay at)
Temperature optimum: 25 °C (assay at)
Cloning: expressed in Escherichia coli as a C-terminal hexahistidine-tagged fusion protein
Purification: using Ni2+-affinity chromatography
Names used: NeuO; polysialic acid-specific O-acetyltransferase

Hiromasa, Y.; Yan, X.; Roche, T.E. Specific ion influences on self-association of pyruvate dehydrogenase kinase isoform 2 (PDHK2), binding of PDHK2 to the L2 lipoyl domain, and effects of the lipoyl group-binding site inhibitor, Nov3r (2008), Biochemistry, 47, 2312-2324.
Organisms: Neisseria meningitidis
Substrates and products: no enzymatic activity is detected for free Neu5Ac and CMP-Neu5Ac, indicating that OatC is specific for oligo- or polySia. Since only Neisseria meningitidis serogroup C capsular polysaccharide (NmC-CPS) serves as an acceptor, this demonstrates that OatC is highly specific for alpha2,9-linked polySia; Neisseria meningitidis serogroup C capsular polysaccharide + acetyl-CoA -> ? (relative activity: 100%); Neisseria meningitidis serogroup C capsular polysaccharide + propionyl-CoA -> ? (relative activity: 21.4%)
Variants: D359A (mutant shows enzymatic activity comparable to wild-type); D371A (mutant shows enzymatic activity comparable to wild-type); D376A (mutant shows no enzymatic activity); DELTA1-103 (mutant lacking the first 103 amino acids: after purification mutant is found as a monomer, indicating that dimerization of OatC depends on the first 34 amino acids. Mutant shows no activity); DELTA1-34 (mutant lacking the first 34 amino acids: after purification mutant is found as a monomer, indicating that dimerization of OatC depends on the first 34 amino acids. Mutant retains 25% activity); E336A (mutant shows enzymatic activity comparable to wild-type); E345A (mutant shows enzymatic activity comparable to wild-type); E379A (mutant shows enzymatic activity comparable to wild-type); H111A (mutant shows enzymatic activity comparable to wild-type); H183A (mutant shows enzymatic activity comparable to wild-type); H267A (mutant shows enzymatic activity comparable to wild-type); H31A (mutant shows enzymatic activity comparable to wild-type); H399A (mutant shows no enzymatic activity); H456A (mutant shows reduced enzymatic activity, 70% of wild-type level); S285A (mutant retains 80% of wild-type activity); S286A (mutant shows no enzymatic activity); S286C (mutant shows no enzymatic activity)
Subunits: homodimer (SDS-PAGE, the first 34 amino acids form an efficient oligomerization domain, 2 * 54000 Da)
Molecular weight: 54000 Da (SDS-PAGE, the first 34 amino acids form an efficient oligomerization domain, 2 * 54000 Da); 54300 Da (SDS-PAGE); 105000 Da (gel filtration)
pH optimum: 7.5 (assay at)
Temperature optimum: 25 °C (assay at)
Cloning: expressed in Escherichia coli as a C-terminal hexahistidine tagged fusion protein
Purification: using a HisTrap HP column and a a Superdex 200 HR 10/30 column. FInal yield: 24 mg of enzyme from 500 ml of bacterial culture
Names used: OatC; polysialic-acid O-acetyltransferase

Lee, H.J.; Rakic, B.; Gilbert, M.; Wakarchuk, W.W.; Withers, S.G.; Strynadka, N.C. Structural and kinetic characterizations of the polysialic acid O-acetyltransferase OatWY from Neisseria meningitidis (2009), J. Biol. Chem., 284, 24501-24511.
Organisms: Neisseria meningitidis
Protein: siaD (O33391)
Substrates and products: acetyl-CoA + ([Glc-(alpha1-4)-Sia]) -> ? (relative activity: 19.2%); acetyl-CoA + ([Glc-(alpha1-4)-Sia]n) -> ? (relative activity: 100%); acetyl-CoA + colominic acid -> ? (relative activity: 2.1%); when S-(2-oxopropyl)-CoA is used as a donor activity is dramatically reduced
KM: 0.011 mM for ([Glc-(alpha1-4)-Sia]n); 0.21 mM for acetyl-CoA
kcat: 1.3 s-1 for acetyl-CoA; 2.1 s-1 for ([Glc-(alpha1-4)-Sia]n)
kcat/KM: 6.3 mM-1 s-1 for acetyl-CoA; 190 mM-1 s-1 for ([-6)-Glc-(alpha1-4)-Sia-(alpha2-]n) oder ([-6)-Glc-(alpha1-4)-Sia-(alpha2-]n)
Variants: H121A (mutant shows dramatically reduced activity); W145A (mutant shows dramatically reduced activity); Y171A (mutant shows dramatically reduced activity)
Subunits: homotrimer (crystal structure)
pH optimum: 7.5 (assay at)
Temperature optimum: 25 °C (assay at)
Crystal structure: OatWY is crystalised with bound substrate acetyl-CoA and its analogs (CoA, S-(2-oxopropyl)-CoA) using the hanging drop vapor diffusion technique. The structure of OatWY reveals an intimate homotrimer of left-handed beta-helix motifs that frame a deep active site cleft selective for the polysialic acid-bearing substrate. A significant movement of Tyr-171 blocks the active site of the enzyme in its native form
Cloning: expressed in Escherichia coli as a His-tagged fusion protein
Purification: using affnitiy chromatography and ion-exchange chromatography
Names used: OatWY; polysialic-acid O-acetyltransferase

Schulz, E.C.; Bergfeld, A.K.; Ficner, R.; Muehlenhoff, M. Crystal structure analysis of the polysialic acid specific O-acetyltransferase NeuO (2011), PLoS ONE, 6, e17403.
Organisms: Escherichia coli
Reaction and mechanism: acetyl-CoA + an alpha-2,8-linked polymer of sialic acid = CoA + polysialic acid acetylated at O-7 or O-9 (identification of highly conserved active site residues and catalytic mechanism, residues His147, Trp171, His119, and Trp143 are important, overview)
Cofactors: acetyl-CoA
Function: evolution (the homotrimeric enzyme belongs to the left-handed beta-helix family of acyltransferases and is characterized by an unusual funnel-shaped outline); the enzymatic activity linearly increases with the length of the N-terminal poly-psi-domain which is composed of a variable number of tandem copies of an RLKTQDS heptad, the poly-psi-domain is not resolved in the crystal structure; physiological function (K1 capsule O-acetylation undergoes highfrequency phase-variation involving also the polysialic acid specific O-acetyltransferase)
Variants: engineering of a neuO gene that allows phase-stable expression of NeuO with four N-terminal heptads
Subunits: homotrimer (the enzyme belongs to the left-handed beta-helix family of acyltransferases and is characterized by an unusual funnel-shaped outline. NeuO displays an unusual quaternary structure arrangement presumably is an adaptation to accommodate the exceptionally long polySia acceptor); domain structures, and three-dimensional structure of NeuO, modelling, overview
Crystal structure: purified engineered apo-NeuO, a protein variant with four N-terminal RLKTQDS heptads, sitting drop vapour diffusion, 6.3 mg/ml protein in 10 mM Tris-HCl pH 7.5 and 150 mM NaCl, mixed with precipitant solution containing 0.1 M Tris, pH 7.2, 0.45 M glycine, 0.2 M NH4NO3, 7% PEG 4000 w/v, 1 week, 20°C, X-ray diffraction structure determination and analysis at 1.7 A resolution, molecular replacement
Cloning: expression of the engineered C-terminally His6-tagged NeuO mutant in Escherichia coli strain BL21 gold (DE3)
Purification: recombinant engineered C-terminally His6-tagged NeuO mutant from Escherichia coli strain BL21 gold (DE3) by nickel affinity chromatography, gel filtration, and ultrafiltration
Names used: NeuO; polySia specific O-acetyltransferase; polysialic acid specific O-acetyltransferase